# PIP4K2B
Organism: Homo sapiens
Identifier: P78356
Protein name: Phosphatidylinositol 5-phosphate 4-kinase type-2 beta

Regulation collected from pathway and interaction resources:
BTK (Tyrosine-protein kinase BTK) acts on PIP4K2B [HPRD, NetPath, PhosphoPoint, SPIKE, Wang; PMID 14614850, 15046600]
MAPK14 (Mitogen-activated protein kinase 14) inhibits PIP4K2B [HPRD, Kinexus, PhosphoSite, SIGNOR, iPTMnet, phosphoELM; PMID 16949365]
Signalling regulators without a cited paper, each activates PIP4K2B: ARF6, RAC1, RAC2, ROCK1, ROCK2 [Wang]
hsa-miR-3064-3p targets the mRNA of PIP4K2B [miRTarBase; PMID 31488171]
Phosphorylation at Ser326 by MAPK14 [HPRD, KEA, PhosphoSite, SIGNOR, phosphoELM; PMID 16949365]
Binding partners, no direction known: PIP4K2B [HINT, HPRD; PMID 26774281, 34001596, 35504278, 9753329]; RNPS1 [HINT, IntAct, SPIKE; PMID 17353931, 33961781, 17145710]; TNFRSF1A [HPRD, Lit-BM-17, SPIKE; PMID 9038203, 9753329, 16713569]; UBQLN4 [HPRD, SPIKE; PMID 16713569]

Intercellular roles and location: intracellular, plasma membrane, receptor